Reaction: H(+) (MNXM1) + 2 3,4,5-trihydroxybenzoate (MNXM670) = digallate (MNXM4570) + H2O (WATER)
Mass and charge balanced.
Compounds:
- H(+) (MNXM1; mnx:PROTON), H, charge 1, SMILES [H+]
- 3,4,5-trihydroxybenzoate (MNXM670; chebi:16918), C7H5O5, charge -1, SMILES O=C([O-])C1=CC(O)=C(O)C(O)=C1
- digallate (MNXM4570; chebi:17866), C14H9O9, charge -1, SMILES O=C([O-])C1=CC(O)=C(O)C(OC(=O)C2=CC(O)=C(O)C(O)=C2)=C1
- H2O (WATER; mnx:WATER), H2O, charge 0, SMILES [H]O[H]

The same reaction in each source database:
- KEGG: C01572 + H2O <=> 2 Gallate
- MetaCyc: H2O + digallate => H+ + 2 gallate
- Rhea: digallate + H2O = 2 3,4,5-trihydroxybenzoate + H(+)
- ModelSEED: H2O + Digallate = H+ + 2 Gallate

Names: digallate acylhydrolase; tannin acylhydrolase; R00053; Tannin acylhydrolase; tannase; tannase S; tannin acetylhydrolase
EC numbers: 3.1.1.20 (tannase)
Source identifiers: KEGG R00053, MetaCyc TANNASE-RXN, Rhea 16365, ModelSEED rxn00040
MetaNetX MNXR106360
